A drug

Properties
  Formula: C14H10N4O. HCl. H2O
  Exact mass: 304.0727
  Mol weight: 304.73

Efficacy
  Cardiotonic, Phosphodiesterase 3 inhibitor

Targets
  PDE3

Pathways of the targets
  Purine metabolism (hsa00230)

Interactions
  Drug interaction

Class
  Cardiovascular agent
  DG01703  Cardiotonic
  DG01757  Amrinone type cardiotonic
  DG01507  Phosphodiesterase III inhibitor
  DG01757  Amrinone type cardiotonic

The drug described above: Olprinone hydrochloride hydrate (JAN)
KEGG drug D02042
Also called: Coretec (TN)

Classification
  Therapeutic category of drugs in Japan > 2  Agents affecting individual organs > 21  Cardiovascular agents > 211  Cardiotonics > 2119  Others
  Drug groups > Cardiovascular agent > DG01703  Cardiotonic > DG01757  Amrinone type cardiotonic > DG01396  Olprinone
  Drug groups > Cardiovascular agent > DG01507  Phosphodiesterase III inhibitor > DG01757  Amrinone type cardiotonic > DG01396  Olprinone
  Target-based classification of drugs > Enzymes > Hydrolases (EC3) > Phosphodiesterases > PDE3

Comment
  Amrinone derivative
  Therapeutic category: 2119
  Chemical structure group: DG01396
  Product (DG01396): D02042<JP>

Cross-references
  PubChem: 7849104
  LigandBox: D02042
